MNXR201862: reaction in the MetaNetX namespace

Reaction: maleate (MNXM1239) [side 1] + sulfate (MNXM58) [side 2] = maleate (MNXM1239) [side 2] + sulfate (MNXM58) [side 1]
Mass and charge balanced. Transport between compartments.
Compounds:
- maleate (MNXM1239; chebi:30780), C4H2O4, charge -2, SMILES O=C([O-])/C=C\C(=O)[O-]
- sulfate (MNXM58; chebi:16189), O4S, charge -2, SMILES O=S(=O)([O-])[O-]

The same reaction in each source database:
- Rhea 73199: maleate(in) + sulfate(out) = maleate(out) + sulfate(in)
